Type: synthetic organic

Targets:
- mGlu4 receptor [Grm4] (agonist; pEC50 5.7; rat; PMID 19525404)
- mGlu6 receptor [Grm6] (agonist; pEC50 5.8; rat; PMID 19525404)
- mGlu7 receptor [Grm7] (agonist; pEC50 4.3; rat; PMID 19525404)

Ligand: LSP1-2111